a 5'-end (N(7)-methyl 5'-triphosphoguanosine)-(purine-ribonucleoside) in mRNA + H2O = a 5'-end phospho (purine-ribonucleoside) in mRNA + N(7)-methyl-GDP + 2 H(+)
Rhea reaction RHEA:37371

Left side:
- a 5'-end (N(7)-methyl 5'-triphosphoguanosine)-(purine-ribonucleoside) in mRNA: GENERIC:12925; reactive part a 5'-(N(7)-methyl 5'-triphosphoguanosine)-(purine-ribonucleoside) residue (CHEBI:133968)
- H2O [water]: CHEBI:15377; formula H2O, charge 0; SMILES O
Right side:
- a 5'-end phospho (purine-ribonucleoside) in mRNA: GENERIC:15697; reactive part a 5'-phospho-(purine-ribonucleoside) residue (CHEBI:144019)
- N(7)-methyl-GDP [7-methylguanosine 5'-diphosphate(2−)]: CHEBI:63714; formula C11H15N5O11P2, charge -2; SMILES C[n+]1cn([C@@H]2O[C@H](COP(=O)([O-])OP(=O)([O-])[O-])[C@@H](O)[C@H]2O)c2nc(N)[nH]c(=O)c21
- 2 x H(+) [hydron]: CHEBI:15378; formula H, charge 1; SMILES [H+]
Reaction SMILES (left to right): *O[C@H]1[C@@H](O)[C@H](*)O[C@@H]1COP(=O)([O-])OP(=O)([O-])OP(=O)([O-])OC[C@H]1O[C@@H](N2C=[N+](C)C3=C2N=C(N)NC3=O)[C@H](O)[C@@H]1O.[H]O[H]>>*O[C@H]1[C@@H](O)[C@H](*)O[C@@H]1COP(=O)([O-])[O-].C[N+]1=CN([C@@H]2O[C@H](COP(=O)([O-])OP(=O)([O-])[O-])[C@@H](O)[C@H]2O)C2=C1C(=O)NC(N)=N2.[H+].[H+]
Status: approved, chemically balanced.
Gene Ontology function: GO:0140933 5'-(N(7)-methylguanosine 5'-triphospho)-[mRNA] hydrolase activity
Cross-references: KEGG R10815
Specific form of: a 5'-end (N(7)-methyl 5'-triphosphoguanosine)-ribonucleoside in mRNA + H2O = N(7)-methyl-GDP + a 5'-end phospho-ribonucleoside in mRNA + 2 H(+) (RHEA:67484)
General form of 2 reaction(s):
- a 5'-end (N(7)-methyl 5'-triphosphoguanosine)-adenosine in mRNA + H2O = a 5'-end phospho-adenosine in mRNA + N(7)-methyl-GDP + 2 H(+) (RHEA:60868)
- a 5'-end (N(7)-methyl 5'-triphosphoguanosine)-guanosine in mRNA + H2O = a 5'-end phospho-guanosine in mRNA + N(7)-methyl-GDP + 2 H(+) (RHEA:60872)

Literature: PMID:12554866, PMID:19210265, PMID:17567574, PMID:17881455, PMID:15053875, PMID:21070968, PMID:21337011, PMID:16199859, PMID:12486012, PMID:17283339, PMID:17158604, PMID:18820299
